Signaling by beta-MSH mediated by MC3R receptor via G-alpha-s (activatory)_Feeding bevaviour (Human)
GO-CAM causal activity model. Organism: Homo sapiens.

Activities:
1. receptor ligand activity, enabled by POMC [PMID 8463333]
   input: MC3R [PMID 8463333]
   occurs in: extracellular region [PMID 18231126]
   part of: adenylate cyclase-activating G protein-coupled receptor signaling pathway (part of regulation of feeding behavior) [PMID 8463333]
   directly positively regulates (+) step 2 (MC3R melanocyte-stimulating hormone receptor activity) [PMID 8463333]

2. melanocyte-stimulating hormone receptor activity, enabled by MC3R [PMID 8463333]
   input: GNAS [PMID 8463333]
   occurs in: plasma membrane [PMID 8463333]
   part of: adenylate cyclase-activating G protein-coupled receptor signaling pathway (part of regulation of feeding behavior) [PMID 8463333]
   directly positively regulates (+) step 3 (GNAS G protein activity) [PMID 8463333]

3. G protein activity, enabled by GNAS [PMID 17110384]
   occurs in: cytoplasmic side of plasma membrane [PMID 12135370]
   part of: adenylate cyclase-activating G protein-coupled receptor signaling pathway [PMID 17110384]
   directly positively regulates (+) step 4 (ADCY6 adenylate cyclase activity) [PMID 17110384]

4. adenylate cyclase activity, enabled by ADCY6 [PMID 17916776, PMID 23842570]
   output: 3',5'-cyclic AMP [PMID 17916776, PMID 23842570]
   part of: adenylate cyclase-activating G protein-coupled receptor signaling pathway [PMID 17110384]

Gene products: ADCY6, GNAS, MC3R, POMC